8,9-DHET
KEGG compound C14773
Also called: (5Z,11Z,14Z)-8,9-Dihydroxyeicosa-5,11,14-trienoic acid; (5Z,11Z,14Z)-8,9-Dihydroxyicosa-5,11,14-trienoic acid

Properties:
Formula: C20H34O4
Exact mass: 338.2457
Mol weight: 338.48

Reactions:
8,9-EET + H2O <=> 8,9-DHET (R07110, EC 3.3.2.10)

Pathways:
Arachidonic acid metabolism (map00590)
Metabolic pathways (map01100)
Serotonergic synapse (map04726)

Classification:
Lipids > FA  Fatty acyls > FA03 Eicosanoids > FA0305 Hydroxy/hydroperoxyeicosatrienoic acids

Cross-references:
PubChem: 17395771
ChEBI: 63970
LIPIDMAPS: LMFA03050006
NIKKAJI: J472.252C
